# APC-IQGAP1-Rac1 complex

Organism: Homo sapiens
Source: CORUM
Cell line: COS cells
Purification: anti bait coimmunoprecipitation
Reference: PMID 15572129

When EGFP-APC-M1 (aa221-968) was immunoprecipitated from the cells expressing EGFP-APC-M1 and constitutively active Rac1 (Rac1V12), both Rac1V12 and IQGAP1 were coimmunoprecipitated. The authors showed that activated Rac1 and Cdc42 formed a tripartite complex with IQGAP1 and APC.

Subunits (3):
- RAC1 (Rac family small GTPase 1): Ras-related C3 botulinum toxin substrate 1
- IQGAP1 (IQ motif containing GTPase activating protein 1): Ras GTPase-activating-like protein IQGAP1
- APC (APC regulator of Wnt signaling pathway): Adenomatous polyposis coli protein

Functions: cytoskeleton; cytoskeleton organization; cell migration
